Benefit–risk assessment of sonidegib and vismodegib in the treatment of locally advanced basal cell carcinoma
Benefit–risk assessment of sonidegib and vismodegib in the treatment of locally advanced basal cell carcinoma. Antonio J García Ruiz, et al. Drugs Context. 2022;11:2022-1-2. PMC9281973, F1

Altered Hh signalling pathway and mechanism of action of vismodegib and sonidegib. Reproduced from ref. following the license terms of CC BY 4.0.(a) In absence of ligands, the receptor Patched (PTCH1) inhibits Smoothened (SMO), allowing the protein suppressor of fused (SUFU; pathway regulator) to bind and inhibit the transcription factors GLI. (b) Altered Hedgehog (Hh) signalling pathway in basal cell carcinoma (BCC): a genetic alteration found in BCC of the receptor PTCH1, which prevents inhibition on SMO and allows the activation of downstream signals even in the absence of Hh ligands, leading to uncontrolled cell growth. (c) Mechanism of action of the inhibitors, vismodegib and sonidegib, which present affinity for SMO, blocking the Hh signalling pathway and consequently signal transduction.

Candidate Homo sapiens genes, from OCR of the figure and alias matching: SMO, SUFU, PTCH1
